Olfr1051 (MGI:MGI:3030885)
Organism: Mus musculus
Type: Gene Ontology causal activity model

Annotated activities:
- Or8k20 acts causally upstream of or within G protein-coupled receptor signaling pathway [sequence alignment: PMID 14611657]
- Or8k20 acts causally upstream of or within sensory perception of smell [sequence alignment: PMID 14611657]
- Or8k20 has olfactory receptor activity [sequence alignment: PMID 14611657]
Other statements:
- Or8k20 (located in membrane) [sequence alignment: PMID 14611657]